Transferred to 1.14.15.16
EC 1.14.13.126
Class: Oxidoreductases > Acting on paired donors, with incorporation or reduction of molecular oxygen > With NADH or NADPH as one donor, and incorporation of one atom of oxygen into the other donor

## Comment
  Transferred entry: vitamin D3 24-hydroxylase. Now EC 1.14.15.16, vitamin D3 24-hydroxylase

## History
  EC 1.14.13.126 created 2011, deleted 2016
